Relations of Homo sapiens ELOVL2 in KEGG, through Pathway Commons
These relations were computed from reaction records, so a cited paper may support only one of the underlying steps.

ELOVL2 catalyses a step that follows the step catalysed by AASDHPPT; LIPT2.
ELOVL2 catalyses a step that precedes the step catalysed by LIPT2.